Organism: Aeromonas salmonicida (strain A449)

Sub-pathway: L-isoleucine from 2-oxobutanoate
Step 2 of 4: Ketol-acid reductoisomerase (NADP(+)), gene ilvC (ASA_4236), UniProt A4STE2, EC 1.1.1.86
  (2R)-2,3-dihydroxy-3-methylbutanoate + NADP(+) = (2S)-2-acetolactate + NADPH + H(+) [RHEA:22068]
  (2R,3R)-2,3-dihydroxy-3-methylpentanoate + NADP(+) = (S)-2-ethyl-2-hydroxy-3-oxobutanoate + NADPH + H(+) [RHEA:13493]
  Cofactors: Mg(2+)
  Function: Involved in the biosynthesis of branched-chain amino acids (BCAA). Catalyzes an alkyl-migration followed by a ketol-acid reduction of (S)-2-acetolactate (S2AL) to yield (R)-2,3-dihydroxy-isovalerate. In the isomerase reaction, S2AL is rearranged via a Mg-dependent methyl migration to produce 3-hydroxy-3-methyl-2-ketobutyrate (HMKB). In the reductase reaction, this 2-ketoacid undergoes a metal-dependent reduction by NADPH to yield (R)-2,3-dihydroxy-isovalerate.
  Evidence for the pathway: by sequence model
Step 3 of 4: Dihydroxy-acid dehydratase, gene ilvD (ASA_0122), UniProt A4SHE9, EC 4.2.1.9
  (2R)-2,3-dihydroxy-3-methylbutanoate => 3-methyl-2-oxobutanoate + H2O [RHEA:24809]
  (2R,3R)-2,3-dihydroxy-3-methylpentanoate => (S)-3-methyl-2-oxopentanoate + H2O [RHEA:27694]
  Cofactors: [2Fe-2S] cluster, Mg(2+)
  Evidence for the pathway: by sequence model

Pathway: L-isoleucine biosynthesis (amino-acid biosynthesis) in Aeromonas salmonicida (strain A449).
